RSK subfamily
Organism: Homo sapiens
Source: scConnect, family

Members (4):
- RPS6KA1, RPS6KA2, RPS6KA3, RPS6KA6